Reactions of a pathway with the enzymes measured for them
1. H2O + L-Phenylalanine + O2 <-> NH3 + H2O2 + Phenylpyruvate
   L-amino-acid oxidase (EC 1.4.3.2): Agkistrodon rhodostoma; Bungarus fasciatus; Daboia russelii G8XQX1, P0DI90, P86535; Naja kaouthia P0C2D4; Naja oxiana P0DI91; Ophiophagus hannah; Vipera berus berus P0C2D7
   inhibitors (-): Anthranilate; N-Acetyl-L-tryptophanamide; N-Acetyltryptophan
   cofactors: FAD
2. NAD+ + H2O + L-Phenylalanine <-> NADH + H+ + NH3 + Phenylpyruvate
   phenylalanine dehydrogenase (EC 1.4.1.20): Bacillus badius pdh (Q59224); Lysinibacillus sphaericus pdh (P23307); Thermoactinomyces intermedius pdh (P22823)
3. ATP + H2O + L-Phenylalanine <-> Diphosphate + AMP + D-Phenylalanine
4. L-Phenylalanine <-> CO2 + 2-Phenylethylamine
   aromatic-L-amino-acid decarboxylase (EC 4.1.1.28): Bacillus atrophaeus I0DFJ0
   cofactors: Pyridoxal phosphate
5. Pyruvate + L-Phenylalanine <-> L-Alanine + Phenylpyruvate
   aromatic-amino-acid transaminase (EC 2.6.1.57): Bacillus brevis; Saccharomyces cerevisiae ARO9 (P38840)
   cofactors: Pyridoxal phosphate
6. L-Phenylalanine + Acetyl-CoA <-> Coenzyme A + N-Acetyl-L-phenylalanine
7. L-Phenylalanine + O2 + Tetrahydrobiopterin <-> H2O + L-Tyrosine + 6,7-Dihydrobiopterin
   phenylalanine 4-monooxygenase (EC 1.14.16.1): Homo sapiens PAH (P00439)
   tryptophan 5-monooxygenase (EC 1.14.16.4): Homo sapiens TPH1 (P17752), TPH2 (Q8IWU9); Oryctolagus cuniculus TPH1 (P17290)
   cofactors: Fe2+
8. L-Phenylalanine + O2 + Tetrahydrobiopterin <-> L-Tyrosine + 4a-Hydroxytetrahydrobiopterin
   phenylalanine 4-monooxygenase (EC 1.14.16.1): Dictyostelium discoideum pah (Q54XS1); Homo sapiens PAH (P00439); Rattus norvegicus Pah (P04176)
   activators (+): 1,4-Dithiothreitol; 2-Mercaptoethanol; L-Ascorbate; Thioglycerol; alpha-Tocopherol phosphate
   cofactors: 2-Amino-4-hydroxy-6,7-dimethyltetrahydropteridine; 2-Amino-4-hydroxy-6-methyltetrahydropteridine; Fe2+
9. L-Phenylalanine + O2 <-> H2O + CO2 + 2-Phenylacetamide
   tryptophan 2-monooxygenase (EC 1.13.12.3): Pseudomonas savastanoi iaaM (P06617)
10. L-Phenylalanine <-> 2-Phenylacetamide
11. L-Phenylalanine <-> NH3 + trans-Cinnamate
   phenylalanine ammonia-lyase (EC 4.3.1.24): Anabaena variabilis; Arabidopsis thaliana PAL1 (P35510), PAL2 (P45724), PAL3 (P45725), PAL4 (Q9SS45); Bambusa oldhamii PAL2 (C0LL35), PAL1 (Q6ST23); Brassica juncea; Fagopyrum esculentum; Glycine max PAL1 (P27991); Gossypium hirsutum G8FRB7; Ipomoea batatas; Nicotiana tabacum LOC107769293 (C6ZIA5), TPA1 (P25872), PALA (P35513), P45733; Nostoc punctiforme Npun_R2068 (B2J528); Petroselinum crispum PAL1 (P24481), PAL3 (P45729); Rhodobacter sphaeroides hutH (Q3IWB0); Rhodotorula glutinis PAL (Q2VMT1); Sinapis alba; Solanum lycopersicum; Solanum tuberosum; Zea mays PAL1 (Q8VXG7)
   phenylalanine/tyrosine ammonia-lyase (EC 4.3.1.25): Zea mays PAL1 (Q8VXG7)
   tyrosine ammonia-lyase (EC 4.3.1.23): Rhodobacter capsulatus; Rhodobacter sphaeroides hutH (Q3IWB0)
   inhibitors (-): (R)-(+)-1-Amino-3',4'-dichlorobenzylphosphonic acid; (R)-1-Amino-2-(4-fluorophenyl)ethylphosphonic acid; 1-Amino-(4-methylnaphthalen-1-yl)methylphosphonic acid; 1-Amino-(naphthalen-2-yl)methylphosphonic acid; 1-Amino-2'-methylbenzylphosphonic acid; 1-Amino-3',4'-dimethylbenzylphosphonic acid; 1-Amino-3'-bromobenzylphosphonic acid; 1-Amino-3'-chlorobenzylphosphonic acid; 1-Amino-3'-nitro-4'-methylbenzylphosphonic acid; 1-Amino-3-phenylpropylphosphonic acid; 1-Amino-4'-ethylbenzylphosphonic acid; 1-Amino-4'-fluorobenzylphosphonic acid; 1-Amino-4-chloro-3-nitrobenzylphosphonic acid; 1-Methyl-2-aminoindane-2-phosphonic acid; 1-Naphthylglycine; 2-Amino-4'-fluorophenylacetic acid; 2-Amino-4-bromoindane-2-phosphonic acid; 2-Amino-4-hydroxyindane-2-phosphonic acid; 2-Aminoindan-2-carboxylic acid; 2-Aminoindane-2-phosphonic acid; 2-Aminomethyl-3-phenyl-propanoic acid; 2-Aminooxyacetic acid; 2-Hydroxycinnamate; 2-Mercaptoethanol; 3-Hydroxycinnamate; 3-Phenylpropiolic acid; 4-Coumarate; Benzoate; Caffeate; Cinnamic acid; Coumarilic acid; D-2-Aminooxy-3-phenylpropanoic acid; D-Phenylalanine; DL-2-Hydroxyphenylalanine; DL-beta-Phenylserine; Glycine; L-2-Aminooxy-3-phenylpropanoic acid; L-Phenyllactate; NH4+; O-Methyl hydroxylamine; Phenylpropanoate; alpha-Methyl-m-tyrosine; trans-trans-Sorbic acid
12. L-Phenylalanine + 2-Oxoglutarate <-> L-Glutamate + Phenylpyruvate
   histidinol-phosphate transaminase (EC 2.6.1.9): Thermotoga maritima hisC (Q9X0D0); Zymomonas mobilis
   tyrosine transaminase (EC 2.6.1.5): Escherichia coli; Rattus norvegicus Tat (P04694); Trypanosoma cruzi P33447
   branched-chain-amino-acid transaminase (EC 2.6.1.42): Bacillus brevis; Methanococcus aeolicus ilvE (A6UWA0)
   aromatic-amino-acid transaminase (EC 2.6.1.57): Bacillus brevis; Methanococcus aeolicus; Saccharomyces cerevisiae ARO8 (P53090); Thermococcus litoralis OCC_04737 (Q9UWK8), OCC_04335 (Q9UWK9)
   aspartate transaminase (EC 2.6.1.1): Bacillus brevis
   cofactors: Pyridoxal phosphate
13. Acetyl-CoA + Succinyl-CoA <-> Coenzyme A + 3-Oxoadipyl-CoA
   3-oxoadipyl-CoA thiolase (EC 2.3.1.174): Pseudomonas sp. pcaF (Q8VPF1)
14. NAD+ + Phenyllactate <-> NADH + H+ + Phenylpyruvate
   L-lactate dehydrogenase (EC 1.1.1.27): Geobacillus stearothermophilus ldh (P00344)
   D-lactate dehydrogenase (EC 1.1.1.28): Lactobacillus delbrueckii subsp. bulgaricus ldhA (P26297); Lactobacillus pentosus P26298; Lactobacillus plantarum ldhD (Q88VJ2)
   With NAD(+) or NADP(+) as acceptor (EC 1.1.1): Clostridium sporogenes fldH (G9EZR6); Lactobacillus confusus P14295; Lactobacillus delbrueckii subsp. bulgaricus hdhA (Q48534)
   diiodophenylpyruvate reductase (EC 1.1.1.96): Bos taurus
15. NADP+ + Phenyllactate <-> H+ + NADPH + Phenylpyruvate
   D-lactate dehydrogenase (EC 1.1.1.28): Lactobacillus leichmannii; Leuconostoc mesenteroides
16. Riboflavin-5-phosphate + Phenyllactate <-> Phenylpyruvate + Reduced FMN
   (S)-mandelate dehydrogenase (EC 1.1.99.31): Pseudomonas putida mdlB (P20932)
17. O2 + Phenyllactate <-> H2O2 + Phenylpyruvate
   (S)-2-hydroxy-acid oxidase (EC 1.1.3.15): Rattus norvegicus Hao2 (Q07523)
18. L-Tryptophan + O2 + Tetrahydrobiopterin <-> H2O + 6,7-Dihydrobiopterin + 5-Hydroxy-L-tryptophan
   tryptophan 5-monooxygenase (EC 1.14.16.4): Homo sapiens TPH1 (P17752), TPH2 (Q8IWU9); Oryctolagus cuniculus TPH1 (P17290)
   inhibitors (-): L-Phenylalanine
   cofactors: Fe2+
19. L-Tryptophan + O2 + Tetrahydrobiopterin <-> 5-Hydroxy-L-tryptophan + 4a-Hydroxytetrahydrobiopterin
   phenylalanine 4-monooxygenase (EC 1.14.16.1): Homo sapiens PAH (P00439); Rattus norvegicus Pah (P04176)
   tryptophan 5-monooxygenase (EC 1.14.16.4): Homo sapiens TPH1 (P17752), TPH2 (Q8IWU9)
   inhibitors (-): Dopamine; L-Phenylalanine
   cofactors: 2-Amino-4-hydroxy-6,7-dimethyltetrahydropteridine; 2-Amino-4-hydroxy-6-methyltetrahydropteridine; Fe2+
20. S-Adenosyl-L-methionine + Caffeoyl-CoA <-> S-Adenosyl-L-homocysteine + Feruloyl-CoA
   tricin synthase (EC 2.1.1.175): Oryza sativa ROMT-17 (Q7F8T6), ROMT-15 (Q9XGP7)
   caffeoyl-CoA O-methyltransferase (EC 2.1.1.104): Triticum aestivum OMT2 (Q38J50)
21. NAD+ + Phenylethyl alcohol <-> NADH + H+ + Phenylacetaldehyde
   alcohol dehydrogenase (EC 1.1.1.1): Brevibacterium sp.
22. H2O + 2-Phenylethylamine + Acceptor <-> NH3 + Phenylacetaldehyde + Reduced acceptor
   methylamine dehydrogenase (amicyanin) (EC 1.4.9.1): Paracoccus denitrificans Q8VUS7, qhnDH (Q8VUS8), Q8VUT0
23. H2O + D-Phenylalanine + Acceptor <-> NH3 + Phenylpyruvate + Reduced acceptor
24. NAD+ + Ephedrine <-> NADH + H+ + (R)-2-Methylimino-1-phenylpropan-1-ol
25. Pyruvate + Acetaldehyde <-> 4-Hydroxy-2-oxopentanoate
   4-hydroxy-2-oxovalerate aldolase (EC 4.1.3.39): Burkholderia xenovorans bphI (P51015), TTHB247 (Q53WH9); Burkholderia xenovorans LB400 bphI (P51015), bphJ (Q79AF6); Thermus thermophilus TTHB247 (Q53WH9), TTHB246 (Q53WI0), bphJ (Q79AF6)
   4-hydroxy-2-oxoheptanedioate aldolase (EC 4.1.2.52): Escherichia coli hpcH (Q47098)
   Aldehyde-lyases (EC 4.1.2): Escherichia coli hpcH (Q47098)
   4-hydroxy-4-methyl-2-oxoglutarate aldolase (EC 4.1.3.17): Pseudomonas putida Pput_1361 (A5W059)
   inhibitors (-): 2-Oxobutyrate; 2-Oxopentanoate; 4-Methyl-2-oxopentanoate; Glyoxylate; Oxalate; Pyruvate
   cofactors: Ca2+; Co2+; Coenzyme A; Mg2+; Mn2+; NAD+; NADH; NADP+; Ni2+
26. NAD+ + Coenzyme A + Acetaldehyde <-> NADH + H+ + Acetyl-CoA
   acetaldehyde dehydrogenase (acetylating) (EC 1.2.1.10): Burkholderia xenovorans bphI (P51015), TTHB246 (Q53WI0), bphJ (Q79AF6); Burkholderia xenovorans LB400 bphI (P51015), bphJ (Q79AF6); Clostridium beijerinckii; Thermus thermophilus bphI (P51015), TTHB247 (Q53WH9), TTHB246 (Q53WI0)
   butanal dehydrogenase (EC 1.2.1.57): Clostridium acetobutylicum
27. 3-(2-Hydroxyphenyl)propanoate <-> Phenylpropanoate
28. NAD+ + 3-(2-Hydroxyphenyl)propanoate <-> NADH + H+ + 2-Coumarate
29. NADH + H+ + O2 + 3-(2-Hydroxyphenyl)propanoate <-> NAD+ + H2O + 3-(2,3-Dihydroxyphenyl)propanoate
30. H2O + O2 + 4-Methoxyphenylethylamine <-> NH3 + H2O2 + 4-Methoxyphenylacetaldehyde
   primary-amine oxidase (EC 1.4.3.21): Lens culinaris
31. NADH + H+ + Acetate + 4-Hydroxybenzoate <-> NAD+ + 2 H2O + 4-Coumarate
32. NADH + H+ + Acetate + Benzoate <-> NAD+ + 2 H2O + trans-Cinnamate
33. 2-Oxoglutarate + D-Phenylalanine <-> Phenylpyruvate + D-Glutamate
34. Succinate + 2-Hydroxy-2,4-pentadienoate <-> H2O + 2-Hydroxy-6-oxonona-2,4-diene-1,9-dioate
35. Riboflavin-5-phosphate + 2-Hydroxyisocaproate <-> 4-Methyl-2-oxopentanoate + Reduced FMN
   (S)-mandelate dehydrogenase (EC 1.1.99.31): Pseudomonas putida mdlB (P20932)
36. Riboflavin-5-phosphate + Indolelactate <-> Reduced FMN + Indolepyruvate
   (S)-mandelate dehydrogenase (EC 1.1.99.31): Pseudomonas putida mdlB (P20932)
37. L-Glutamine + Phenylacetyl-CoA <-> Coenzyme A + alpha-N-Phenylacetyl-L-glutamine
38. H2O + 5-Carboxy-2-pentenoyl-CoA <-> (3S)-3-Hydroxyadipyl-CoA
39. H2O + Phenylglyoxylyl-CoA <-> Coenzyme A + alpha-Oxo-benzeneacetic acid
40. Phenylpyruvate <-> Enol-Phenylpyruvate
   phenylpyruvate tautomerase (EC 5.3.2.1): Bos taurus MIF (P80177)
   2-hydroxymuconate tautomerase (EC 5.3.2.6): Bacillus subtilis ywhB (P70994)
   Interconverting keto- and enol- groups (EC 5.3.2): Escherichia coli pptA (P31992)
   inhibitors (-): 2-Fluoro-4-hydroxycinnamate; Benzoate; HEPES
41. O2 + Phenylpyruvate <-> CO2 + 2-Hydroxyphenylacetate
   4-hydroxyphenylpyruvate dioxygenase (EC 1.13.11.27): Mus musculus Hpd (P49429)
42. Phenylpyruvate <-> CO2 + Phenylacetaldehyde
43. H2O + D-Phenylalanine <-> NH3 + Phenylpyruvate
44. Acetyl-CoA + D-Phenylalanine <-> Coenzyme A + N-Acetyl-D-phenylalanine
45. H2O + O2 + 2-Phenylethylamine <-> NH3 + H2O2 + Phenylacetaldehyde
   monoamine oxidase (EC 1.4.3.4): Rattus norvegicus Maob (P19643), Maoa (P21396)
   primary-amine oxidase (EC 1.4.3.21): Homo sapiens AOC2 (O75106), AOC3 (Q16853); Lens culinaris
   inhibitors (-): Clorgyline; Deprenyl
   cofactors: FAD
46. H2O + 2-Phenylacetamide <-> NH3 + Phenylacetic acid
   penicillin amidase (EC 3.5.1.11): Escherichia coli pac (P06875)
47. trans-Cinnamate <-> trans-3-Hydroxycinnamate
48. H+ + NADPH + O2 + trans-Cinnamate <-> H2O + NADP+ + 2-Hydroxycinnamate
   trans-cinnamate 4-monooxygenase (EC 1.14.14.91): Helianthus tuberosus
49. NADH + H+ + O2 + trans-Cinnamate <-> NAD+ + cis-3-(3-Carboxyethenyl)-3,5-cyclohexadiene-1,2-diol
50. H+ + NADPH + O2 + trans-Cinnamate <-> H2O + NADP+ + 4-Coumarate
   trans-cinnamate 4-monooxygenase (EC 1.14.14.91): Arabidopsis thaliana CYP73A5 (P92994); Helianthus tuberosus CYP73A1 (Q04468); Sorghum bicolor CPR (C5YJG8)
   inhibitors (-): 1-Hydroxy-2-naphthaldehyde; 1-Hydroxy-2-naphthoate; 1-Methyl-2-naphthoic acid; 1-Naphthalenesulfonic acid; 1-Naphthoic acid; 1-Naphthol-4-sulfonic acid; 2-Acetylnaphthalene; 2-Hydroxy-1-naphthoic acid; 2-Naphthaldehyde; 2-Naphthalenesulfonic acid; 2-Naphthalenethiol; 2-Naphthoic acid; 2-Naphthylamine; 2-Quinolinecarboxylic acid; 3-Hydroxy-2-naphthoic acid; 5-Isoquinolinesulfonic acid; Indole-2-carboxylic acid; Indole-3-acetate; Indole-3-carboxylic acid; Methyl 2-naphthoate; beta-Naphthol
51. H+ + NADPH + O2 + trans-Cinnamate <-> H2O + NADP+ + 2-Coumarate
52. H2O + Feruloyl-CoA <-> 4-Hydroxy-3-methoxyphenyl-beta-hydroxypropionyl-CoA
53. H2O + NADP+ + Phenylacetaldehyde <-> H+ + NADPH + Phenylacetic acid
   aminobutyraldehyde dehydrogenase (EC 1.2.1.19): Escherichia coli patD (P77674)
   phenylacetaldehyde dehydrogenase (EC 1.2.1.39): Aromatoleum aromaticum ebA4954 (Q5P171)
54. NAD+ + H2O + Phenylacetaldehyde <-> NADH + H+ + Phenylacetic acid
   aldehyde dehydrogenase (NAD+) (EC 1.2.1.3): Bos taurus; Equus caballus ALDH2 (P12762); Homo sapiens ALDH2 (P05091), ADH1A (P07327); Rattus norvegicus
   aminobutyraldehyde dehydrogenase (EC 1.2.1.19): Escherichia coli patD (P77674)
   phenylacetaldehyde dehydrogenase (EC 1.2.1.39): Aromatoleum aromaticum ebA4954 (Q5P171)
55. Phenylpropanoate <-> 3-(3-Hydroxy-phenyl)-propanoic acid
56. NADH + H+ + O2 + Phenylpropanoate <-> NAD+ + cis-3-(Carboxy-ethyl)-3,5-cyclo-hexadiene-1,2-diol
57. NAD+ + Phenylpropanoate <-> NADH + H+ + trans-Cinnamate
58. O2 + 3-(2,3-Dihydroxyphenyl)propanoate <-> 2-Hydroxy-6-oxonona-2,4-diene-1,9-dioate
   3-carboxyethylcatechol 2,3-dioxygenase (EC 1.13.11.16): Cupriavidus necator; Escherichia coli mhpB (P0ABR9); Rhodococcus sp.
59. ATP + Coenzyme A + 4-Coumarate <-> Diphosphate + AMP + 4-Coumaroyl-CoA
   4-coumarate---CoA ligase (EC 6.2.1.12): Arabidopsis thaliana 4CL1 (Q42524), 4CL4 (Q9LU36), 4CL2 (Q9S725), 4CL3 (Q9S777); Petroselinum crispum
60. NAD+ + (3S)-3-Hydroxyadipyl-CoA <-> NADH + H+ + 3-Oxoadipyl-CoA
61. NAD+ + Coenzyme A + alpha-Oxo-benzeneacetic acid <-> NADH + H+ + CO2 + Benzoyl-CoA
62. 2-Hydroxyphenylacetate <-> 2,6-Dihydroxyphenylacetate
63. Phenylacetic acid <-> 3-Hydroxyphenylacetate
64. ATP + Coenzyme A + Phenylacetic acid <-> Diphosphate + AMP + Phenylacetyl-CoA
   phenylacetate---CoA ligase (EC 6.2.1.30): Azoarcus evansii paaK (Q9L9C1)
   butyrate---CoA ligase (EC 6.2.1.2): Homo sapiens ACSM2B (Q68CK6)
   cofactors: Mg2+
65. Phenylacetic acid <-> 4-Hydroxyphenylacetate
66. NADH + H+ + O2 + trans-3-Hydroxycinnamate <-> NAD+ + H2O + trans-2,3-Dihydroxycinnamate
67. NAD+ + cis-3-(3-Carboxyethenyl)-3,5-cyclohexadiene-1,2-diol <-> NADH + H+ + trans-2,3-Dihydroxycinnamate
68. 4-Hydroxy-3-methoxyphenyl-beta-hydroxypropionyl-CoA <-> Acetyl-CoA + 4-Hydroxy-3-methoxy-benzaldehyde
69. NADH + H+ + O2 + 3-(3-Hydroxy-phenyl)-propanoic acid <-> NAD+ + H2O + 3-(2,3-Dihydroxyphenyl)propanoate
70. NAD+ + cis-3-(Carboxy-ethyl)-3,5-cyclo-hexadiene-1,2-diol <-> NADH + H+ + 3-(2,3-Dihydroxyphenyl)propanoate
71. Glycine + Benzoyl-CoA <-> Coenzyme A + Hippurate
   glycine N-benzoyltransferase (EC 2.3.1.71): Homo sapiens GLYAT (Q6IB77); Ovis aries
72. Glycine + Phenylacetyl-CoA <-> Coenzyme A + Phenylacetylglycine
73. H2O + Phenylacetyl-CoA <-> Coenzyme A + Phenylacetic acid
   Thiolester hydrolases (EC 3.1.2): Homo sapiens ACOT13 (Q9NPJ3); Mus musculus Acot13 (Q9CQR4)
   4-hydroxybenzoyl-CoA thioesterase (EC 3.1.2.23): Arthrobacter sp. fcbC (Q04416); Bacillus halodurans BH1999 (Q9KBC9)
   acyl-CoA hydrolase (EC 3.1.2.20): Homo sapiens ACOT13 (Q9NPJ3)
74. O2 + trans-2,3-Dihydroxycinnamate <-> 2-Hydroxy-6-ketononatrienedioate
   3-carboxyethylcatechol 2,3-dioxygenase (EC 1.13.11.16): Cupriavidus necator; Escherichia coli
75. H2O + Hippurate <-> Glycine + Benzoate
76. H2O + 2-Hydroxy-6-ketononatrienedioate <-> Fumarate + 2-Hydroxy-2,4-pentadienoate
77. Benzoate <-> 3-Hydroxybenzoate
78. H2O + 2-Hydroxy-2,4-pentadienoate <-> 4-Hydroxy-2-oxopentanoate
   2-oxopent-4-enoate hydratase (EC 4.2.1.80): Burkholderia xenovorans LB400 mhpD (Q13VU0); Escherichia coli mhpD (P77608)
   inhibitors (-): Oxalate; Pyruvate
   cofactors: Mg2+; Mn2+

Pathway: Phenylalanine metabolism (SABIO-RK).